Curated chemical-gene interactions, Comparative Toxicogenomics Database (part 1 of 4)
Organism: Homo sapiens

The compound results in decreased expression of mRNA:
- AAK1, ABCB5, ABHD13, ABRA, ABRAXAS2, ACACB, ACER3, ACKR1, ACSM5, ACTA1, ACTL7A, ACTRT2, ACVR2A, ADAM12, ADAM2, ADGRD1, ADGRG2, AFAP1L1, AGO4, AHSG, AMN, ANKRD18A, ANKRD20A2P, ANO1, ANP32A, APBA3, APLF, APOE, APRG1, AQP10, AREL1, ARID5B, ARIH2, ARL14EP, ASB4, ASH2L, ASIC2, ASPA, ATG9B, ATP7B, ATPAF1, BCL6B, BCLAF3, BCR, BICD1, BIRC3, BOK, BRCA2, BRD4, BRWD1, C11orf86, C15orf40, C1orf115, C1orf226, C1QTNF1, C1QTNF2, C1QTNF7, C3AR1, C5orf58, C7, C7orf33, C9orf85, CA13, CA5B, CACNG2, CALCA, CALM1, CAMKK1, CARINH, CASS4, CBLN3, CCDC74B, CCDC9B, CCNA1, CCND1, CCNO, CCNT2, CCNYL1, CCP110, CCT5, CD5L, CD99L2, CDC42BPB, CDCP1, CDK5R2, CEMIP2, CENPI, CEP104, CEP44, CFAP263, CFAP418, CFAP69, CHD9, CHMP2A, CHODL, CHRNB3, CKLF, CKMT1A, CLCN5, CLDN10, CLDN7, CLEC4M, CLN3, CNGA1, CNTN2, CNTN6, COL14A1, COQ9, COX11, CPEB2, CPEB3, CPQ, CRCT1, CREB1, CROCC, CRYBG3, CTAGE1, CUL3, CUTALP, CYP4X1, DAOA, DARS1, DBF4B, DCHS2, DEFB106B, DEFB118, DEUP1, DHRS7C, DIAPH2-AS1, DNAH10, DNAH7, DNMT3B, DRAXIN, DRD3, DSC2, DSPP, DST, DTHD1, DTWD2, DUSP5P1, DUSP7, EGFL7, ELF5, ELK4, ELOVL7, ENPP1, EOGT, EPPK1, ERG28, ESPL1 (PMID 21867686)
- ESPN, ETFRF1, EVX1, EXOC3L4, FAM131B, FAM163A, FAM178B, FAM225B, FAM234B, FAM238B, FASTK, FBXO22, FER1L4, FERMT2, FGF11, FGFR1, FKTN, FLCN, FLOT2, FNDC3A, FNDC9, FOLH1B, FOXC1, FOXP2, FOXRED2, FRG1CP, FRZB, FSHB, FUCA1, FUT3, GAB1, GABRA5, GAL3ST2, GAS7, GCK, GDF3, GFAP, GFM1, GHRHR, GJB1, GLIPR1L1, GLYATL2, GNB3, GOLGA2, GOLGA8A, GOLGA8F, GOLT1B, GPC5, GPCPD1, GPR158, GPR161, GPR37, GPR6, GPRASP2, GPRIN1, GPT, GRAMD1B, GRIK5, GTF2A1, GUCY1A1, GULP1, GUSBP4, GXYLT2, H2AZ2, H2BC26, HBA2, HBE1, HCAR2, HGSNAT, HMGCLL1, HNRNPA3, HNRNPUL2, HOOK1, HOTAIRM1, HOXB1, HOXB2, HPSE, HRC, HSPA14, HYDIN, ICMT, ID1, IDS, IFNA5, IGF2-AS, IGF2R, IGLV6-57, IL17C, IL1R2, IL21, IL2RA, IQGAP1, ISCA1, KBTBD8, KCNJ11, KCNK17, KCNK3, KCNT1, KCTD21, KIAA0232, KIAA1217, KIAA1549, KIF7, KIRREL2, KIZ, KLHL18, KLK3, KMT5B, KPNA5, KPNB1, KRIT1, KRT19P2, KRT23, KRT33B, KRT36, KRT38, L3MBTL4, LAD1, LDLR, LHFPL5, LINC00842, LINC02431, SOFU1, LNPEP, LRRC4, LRRC40, LTBP2, LUZP1, LYRM7, MAGEB6, MALAT1, MAP2K6, MAPRE3, MAPT, MARF1, MARVELD2, MAS1L, MC3R, MCCD1, SAXO6, MEG3, METTL2B, MFSD6, MIER1, MMP24, MMRN2, MON2, MPP7, MRGBP, MTERF1 (PMID 21867686)
- MTMR14, MTX3, MUC20, MXRA5, MYBL1, MYCNOS, MYH1, MYH6, MYL11, MYO3B, MYO7B, MYOM3, MYOZ3, NAALAD2, NAP1L5, NAV3, NCKAP5, NEO1, NLGN3, NLRP5, NLRP9, NMNAT2, NMRAL2P, NMRK2, NMU, NOXRED1, NPR3, NPY5R, NRIP3, NRP2, NTRK1, NUP210L, NXPH1, OAT, OAZ1, OCM2, OIP5-AS1, OLFML1, OPN1MW, OPRK1, OR10P1, OR11H12, OR3A3, OR52B5P, OR52K2, OR8B8, ORM2, OSCAR, OTUD4, PA2G4, PAOX, PAQR4, PATZ1, PAX3, PBLD, PCM1, PCNX2, PDE4A, PDGFRB, PDGFRL, PDLIM5, PEAK1, PERM1, PHF20L1, PHLDA1, PHLDA2, PHOSPHO1, PHTF1, PICALM, PIGU, PIP5K1P1, PKN2, PLA2G3, PLAAT5, PLCG2, PLCL1, PLEKHM1, PLXNA4, PMP2, PPID, PPM1K, PPP4R1, PRAMEF1, PRDM16-DT, PREPL, PRKAB2, PRKAR2B, PRKD3, PRLR, PROKR2, PRORP, PRRT1, PRSS37, PSD, PSME3, PTGS2, PTPN14, PTPN9, PVR, PXDNL, PYY2, RAB11FIP2, RAB12, RAB1B, RAB3IP, RAB9B, RAG1, RALGAPA1, RALGPS2, RAPGEF2, RAPH1, RBM14, RBM15B, RBM48, RBMX, RCOR1, RECK, REST, RETNLB, RGMA, RGS3, RIC8B, RIN2, RND2, RNF141, RNF32, RNF6, ROBO3, RORC, RPL15, RPL22, RPL34-DT, RPN1, RPRD1B, RSU1, SAMD15, SART3, SCAMP1, SCGB1C1, SCN3B, SCO1, SCYL2, SENP7, SERAC1, SERINC2, SERINC4, SETD5, SF3B4, SGCE, SHH (PMID 21867686)
- SHMT1, SIGLEC6, SLC1A7, SLC22A10, SLC22A16, SLC22A31, SLC22A8, SLC24A2, SLC25A45, SLC25A51, SLC2A10, SLC2A12, SLC30A3, SLC30A4, SLC45A4, SLC4A2, SLC4A3, SLC60A1, SLC67A1, SLC9A3, SLIT2, SMR3A, SNRPN, SNTA1, SNTG2, SOX12, SOX8, SP2, SPATA31G1, SPDYE8, SPRED1, SRSF1, SSR3, SSR4P1, STK39, STX3, STYX, STYXL2, SULT1A2, SULT1E1, SULT2B1, SURF4, SYNPO, SYT1, SYT13, SYT15, TADA2B, TAF15, TAS2R43, TBC1D12, TBC1D24, TBC1D3B, TCERG1L, TENT5C, TEX12, TEX14, TGFBR2, THAP5, THAP9, THEM4, THSD4, TIGD1, TIMM21, TKTL1, TLE2, TM4SF1, TMEM105, TMEM125, TMEM169, TMEM242, TMEM252, TMEM259, TMEM59L, TMEM87B, TMEM98, TMSB15A, TNNI3K, TNNT2, TNNT3, TNRC6B, TNS3, TP53AIP1, TP53I11, TREML1, TRERF1, TRIM14, TSPAN12, TSPAN14, TSPAN7, TSSK6, TTC7A, TTTY20, TXNIP, UBE3A, UCHL5, UGGT2, UGT2B4, UGT2B7, UNG, UPP2, USB1, USP31, USP6, UTP15, VASH1, VENTX, VIL1, VIPR1, VLDLR-AS1, VPS13D, VSTM4, VTN, VWA5A, WARS2-AS1, WDR3, WDR31, WFDC12, WFDC5, WNK2, WSCD2, WWP2, XIST, XKR6, XPO6, XRCC2, YEATS2, YWHAZ, ZBTB20, ZBTB40, ZDHHC8BP, ZFHX4, ZFP57, ZMYND8, ZNF160, ZNF181, ZNF224, ZNF226, ZNF22-AS1, ZNF251, ZNF492, ZNF502, ZNF518B, ZNF528, ZNF546, ZNF618, ZNF625, ZNF718, ZNF789, ZNF827, ZNF850 (PMID 21867686)
- ZNG1E, ZPBP2, ZPR1P1, ZXDC (PMID 21867686)
- CSF1, CXCL6, CXCL8, IL6, LY96, MIR126, MIR146A, MIR200B, MIR29C, MIRLET7I, TLR3 (PMID 28752528)
- AKAP12, CCND3, CDH13, IFITM3, KRT14 (PMID 11723236)
- CCL2, IL1B, TLR4, TNF (PMID 30116142)
- FOLR1, FOLR2, SLC19A1, SLC46A1 (PMID 17616776)
- APC, PTEN, RARB (PMID 23219837)
- ASMTL, MXRA8, TAGLN (PMID 27293554)
- CDH1, PARP1, SOD2 (PMID 36354958)
- NKX2-5, TBXT, TBX6 (PMID 34742744)
- IGF1R (PMID 16728583)

The compound affects the expression of mRNA:
- ACKR3, ACKR4, ACTA2, ACTC1, AFAP1, AK4, ARHGAP29, ARL4C, ATF6B, BNIP3, BNIP3L, CCN4, CTSC, DEK, DKK1, DPT, EPHB6, FHL1, GAS6, GDPD3, GJA1, HSPB7, HYCC1, ID1, IGFBP5, ITGA4, KNTC1, MALL, MAP1B, MGLL, MIF, MME, MMP3, MUC1, MYO10, NDST1, NREP, NTN4, PCOLCE2, PGK1, PGRMC2, PODXL, PRR16, PTK6, RACGAP1P1, RECK, S100A10, TAGLN, TM4SF1, USP53, VGLL3, WNT5A, ZNF219 (PMID 17320366)
- ATM, BAX, BCL2L11, BFAR, BIRC3, CASP4, CASP6, CASP8, CCND1, CCNE1, CDKN1A, CDKN1B, CHEK1, CIDEB, CTNNB1, ETS2, HRK, ITGA3, ITGA5, ITGA6, ITGB1, MCL1, MDM2, MICA, NCAM1, NFKB1, NFKBIA, NME4, PDGFA, PIK3R1, PLAU, PLAUR, PRKDC, RAF1, RASA1, RPA3, S100A4, SERPINB2, TNFRSF10B, TNFRSF14, TP53, TRAF1, TRAF4, TRAF6, TRAIP, VEGFA (PMID 16361273)
- DHFR, DNMT1, DNMT3A, DNMT3B, FOLR1, FPGS, GGH, MBD2, MTHFR, MTR, MTRR, SHMT1, SLC19A1, TYMS (PMID 17311948)
- DCN, FTH1P3, INTS14, PPIAP35, RPL8, RPS26P31, SLC25A4 (PMID 27293554)
- ALDH1A1, ANXA13, B2M, FTL, SLC40A1, SLC7A7 (PMID 17868486)
- F2, MYBPC3, PTPN22, SERPINA1, TSHR (PMID 34742744)
- BCL2, FAS, IL2 (PMID 16611376)
- MIR139, MIR143, MIR34A (PMID 28752528)

The compound results in increased expression of mRNA:
- ABCA1, ABCC13, ADAM18, ADGRV1, AKNAD1, ATP6V0A4, BMP7, CBX8, CFAP210, CHMP4C, CIMIP5, CRIPTO, CTSV, DNAJC19, ECEL1, EFHD1, FAT4, FCAR, FGF8, FLG, GALNT8, GRIA4, HAP1, HKDC1, HYAL1, IGFBP7, ITGBL1, KLRD1, KRT72, KRT8P35, LGI2, LINC03124, MSMB, MYNN, NASP, NKAPP1, ODAD2, OR6Y1, OTOP3, PCGF3, PCK1, PID1, PIP4K2C, PLA2G12B, PRDM16, PROS1, PROSER2-AS1, PTF1A, RBL1, REM1, RGS11, SEMA3D, SEMA3E, SERTM1, SLC10A4, SLC26A3, SLC38A4, SLC5A12, SLITRK2, SPACA1, SPATA8-AS1, SPOCK3, TCIM, TEX36-AS1, TIGD4, TPTE, TRIM43, TSSK3, TTLL10, TUBB1, UPK1B, WDFY3, WFDC10B, WFDC13, ZFP90, ZNF252P-AS1, ZSWIM8 (PMID 21867686)
- CCL5, CDH1, CXCR4, DKK3, FOS, IL18, IRAK1, MIR375, RASSF1, SFRP5, SPARC, TLR4, TMEFF2 (PMID 28752528)
- AGR2, ANKRD1, APOB, CDH3, DKK1, FGA, SAT1, SOX4, SPINK1, TUG1 (PMID 17868486)
- ACTC1, CDX1, FABP1, MYH6, MYH7, NEUROG2, SMYD1, SOX10, TNNT2 (PMID 34742744)
- ACTA2, BCL2, BIRC5, CCND1, CDH2, FN1, OGG1, VIM (PMID 36354958)
- HNRNPC, HSPE1, NMB, PHF5A, UBE2J1 (PMID 27293554)
- CLGN, INSIG1, TXNIP (PMID 11723236)
- CXCL8, DHFR, TNF (PMID 28724658)
- CCNA2, VEGFA (PMID 25841994)
- BIRC2 (PMID 15211800)
- CADM1 (PMID 29070520)
- DNMT1 (PMID 23219837)
- GABRB1 (PMID 23392927)
- SERPINE1 (PMID 30116142)

The compound deficiency results in increased expression of mRNA:
- CDH1, DKK3, FOS, HNF1B, LY96, MIRLET7I, PTGS2, RASSF1, SFRP5, TLR4 (PMID 28752528)
- ABCG2, FPGS, SLC19A1, TYMS (PMID 18623116)
- C3, CXCL8 (PMID 24657277)
- CCL2 (PMID 19152916)
- MAT2A (PMID 22193356)
- MEST (PMID 32241207)

The compound results in decreased expression of protein:
- CCL2, CRP, CXCL8 (PMID 16491109)
- ACTA2, PAX6 (PMID 34742744)
- CDK2, VWF (PMID 26056802)
- FMR1, GPR37L1 (PMID 21867686)
- APP (PMID 26492244)
- CDH1 (PMID 17868486)
- GPT (PMID 16877991)
- IGF1R (PMID 16728583)
- SLC19A1 (PMID 17616776)

The compound results in increased expression of protein:
- CDKN1A, CDKN1B, TP53 (PMID 26056802)
- CADM1, CDH1 (PMID 29070520)
- BIRC2 (PMID 15211800)
- GABRB1 (PMID 23392927)
- NOTCH1 (PMID 39617304)
- PECAM1 (PMID 21349824)
- TSSK3 (PMID 21867686)

The compound deficiency results in decreased expression of protein:
- BCL2, BIRC5, CTNNB1, GCLC, HSPA5, IDH2, PTGS2 (PMID 28639913)
- GGH, SLC19A1 (PMID 18499665)

The compound deficiency results in decreased expression of mRNA:
- FOLR1, SLC16A1, SLC22A1, SLC2A2, SLC46A1 (PMID 20465997)
- GGH, SLC19A1 (PMID 18499665)
- MIR375 (PMID 28752528)

The compound affects the expression of protein:
- CASP3, MKI67 (PMID 21349824)
- CDKN1A, TP53 (PMID 16361273)
- ABCC1 (PMID 15657365)
- DNMT3B (PMID 26492244)

The compound deficiency results in increased expression of protein:
- C3, CCL2, CXCL8 (PMID 24657277)
- ABCG2 (PMID 18623116)
- CDH1 (PMID 28639913)

The compound deficiency results in increased methylation of promoter:
- HIC1, HNF1B, HS3ST2, RASSF1, SFRP1 (PMID 28752528)

The compound affects the methylation of gene:
- HLA-DPB1, HLA-DPB2, PAX8, VTRNA2-1 (PMID 29546377)
- IGF2 (PMID 19924280)

The compound results in increased methylation of promoter:
- APC, PTEN, RARB (PMID 23219837)
- ZFP57 (PMID 30777123)

The compound results in increased phosphorylation of protein:
- MAPK1, MAPK3 (PMID 25841994)
- NFKBIA, SRC (PMID 26056802)

The compound results in increased activity of protein:
- ARHGAP35, SRC (PMID 23178654)
- CASP3 (PMID 23219837)

The compound results in decreased methylation of promoter:
- FOLR1, MTHFR (PMID 29644877)
- SFRP1 (PMID 28752528)

The compound results in increased methylation of gene:
- IL18, IL1B, SERPINE1 (PMID 30116142)

The compound results in increased secretion of protein:
- MMP2, MMP3, MMP9 (PMID 21349824)

The compound binds to protein:
- FOLR1, FOLR2 (PMID 21879757)

The compound results in decreased secretion of protein:
- IL1B, TNF (PMID 30116142)

The compound results in decreased activity of protein:
- NAT1 (PMID 16003948)
- RHOA (PMID 23178654)

The compound affects the activity of protein:
- ABCC1 (PMID 15041471)

The compound deficiency results in increased cleavage of protein:
- CASP3 (PMID 28639913)

The compound affects the methylation of promoter:
- CDKN2A (PMID 16646054)

The compound deficiency results in decreased methylation of gene:
- MEST (PMID 32241207)

The compound deficiency affects the expression of mRNA:
- MIR146A (PMID 28752528)

The compound results in decreased activity of protein modified form:
- NAT1 (PMID 16003948)

The compound results in increased cleavage of protein:
- PARP1 (PMID 16728583)

The compound affects the methylation of 5' UTR:
- PDGFRA (PMID 29546377)

The compound analog results in decreased activity of protein:
- TYMS (PMID 2909728)

Interactions in context:
- [the compound deficiency co-treated with Methotrexate] results in increased expression of AADAC mRNA (PMID 24657277)
- [the compound deficiency co-treated with Methotrexate] results in increased expression of ABCA1 mRNA (PMID 24657277)
- the compound deficiency inhibits the reaction [ABCC1 protein results in increased secretion of Daunorubicin] (PMID 15041471)
- [3-(6-isobutyl-9-methoxy-1,4-dioxo-1,2,3,4,6,7,12,12a-octahydropyrazino(1',2'-1,6)pyrido(3,4-b)indol-3-yl)propionic acid tert-butyl ester results in decreased activity of ABCG2 protein] inhibits the reaction [the compound deficiency results in decreased susceptibility to Mitoxantrone] (PMID 18623116)
- ABCG2 protein affects the transport of the compound (PMID 17032904)
- the compound affects the localization of and affects the expression of ABCG2 protein (PMID 15657365)
- [the compound deficiency results in increased expression of ABCG2 protein] which results in decreased susceptibility to Mitoxantrone (PMID 18623116)
- Protons promotes the reaction [ABCG2 protein results in increased transport of the compound] (PMID 17032904)
- [Ethanol co-treated with the compound] results in increased expression of ACBD5 mRNA (PMID 23378141)
- the compound inhibits the reaction [MTHFR gene polymorphism results in increased activity of ACHE protein] (PMID 16375580)
- [Ethanol co-treated with the compound] results in increased expression of ADHFE1 mRNA (PMID 23378141)
- [Ethanol co-treated with the compound] results in increased expression of ADM mRNA (PMID 23378141)
- [Ethanol co-treated with the compound] results in increased expression of AHSA2 mRNA (PMID 23378141)
- the compound inhibits the reaction [aluminum maltolate results in decreased phosphorylation of AKT1 protein] (PMID 27113042)
- the compound inhibits the reaction [INS protein results in increased phosphorylation of AKT1 protein] (PMID 26974319)
- the compound inhibits the reaction [Oxygen deficiency results in increased phosphorylation of AKT1 protein] (PMID 26974319)
- MIR19A mRNA affects the reaction [the compound inhibits the reaction [aluminum maltolate results in decreased phosphorylation of AKT1 protein]] (PMID 27113042)
- MIR19B1 mRNA affects the reaction [the compound inhibits the reaction [aluminum maltolate results in decreased phosphorylation of AKT1 protein]] (PMID 27113042)
- ALB protein binds to the compound (PMID 17029005)
- ALDH1L1 protein results in increased degradation of the compound (PMID 16627483)
- [Ethanol co-treated with the compound] results in decreased expression of ALPL mRNA (PMID 23378141)
- [the compound deficiency co-treated with Methotrexate] results in increased expression of ANKRA2 mRNA (PMID 24657277)
- [the compound deficiency co-treated with Methotrexate] results in decreased expression of ANLN mRNA (PMID 24657277)
- [Eicosapentaenoic Acid co-treated with Docosahexaenoic Acids co-treated with Oleic Acid co-treated with the compound co-treated with Vitamin B 6 co-treated with Vitamin E] results in decreased expression of APOB protein (PMID 17237316)
- APP protein affects the reaction [the compound affects the expression of DNMT1 mRNA] (PMID 26492244)
- APP protein affects the reaction [the compound affects the expression of DNMT3B mRNA] (PMID 26492244)
- APP protein affects the reaction [the compound affects the expression of DNMT3B protein] (PMID 26492244)
- pyrimidin-2-one beta-ribofuranoside inhibits the reaction [the compound results in decreased expression of APP protein] (PMID 26492244)
- [the compound deficiency co-treated with Methotrexate] results in increased expression of AREG mRNA (PMID 24657277)
- [the compound deficiency co-treated with Methotrexate] results in increased expression of ARG2 mRNA (PMID 24657277)
- [the compound deficiency co-treated with Methotrexate] results in decreased expression of ARHGAP11A mRNA (PMID 24657277)
- AG 1879 inhibits the reaction [the compound results in increased activity of ARHGAP35 protein] (PMID 23178654)
- ARHGAP35 protein affects the reaction [the compound results in decreased activity of RHOA protein] (PMID 23178654)
- [Ethanol co-treated with the compound] results in increased expression of ARRDC3 mRNA (PMID 23378141)
- the compound promotes the reaction [Vitamin B 12 promotes the reaction [AS3MT protein results in increased methylation of Arsenic]] (PMID 20049124)
- [the compound deficiency co-treated with Methotrexate] results in decreased expression of ASF1B mRNA (PMID 24657277)
- [the compound deficiency co-treated with Methotrexate] results in decreased expression of ASPM mRNA (PMID 24657277)
- [the compound deficiency co-treated with Methotrexate] results in increased expression of ATF3 mRNA (PMID 24657277)
- [Ethanol co-treated with the compound] results in increased expression of ATXN1 mRNA (PMID 23378141)
- [the compound deficiency co-treated with Methotrexate] results in decreased expression of AURKA mRNA (PMID 24657277)
- the compound inhibits the reaction [Camptothecin results in decreased expression of BAK1 mRNA] (PMID 30581319)
- the compound inhibits the reaction [Doxorubicin results in decreased expression of BAK1 mRNA] (PMID 30581319)
- the compound inhibits the reaction [Methyl Methanesulfonate results in increased expression of BAK1 mRNA] (PMID 30581319)
- the compound affects the reaction [Homocysteine affects the expression of BAX mRNA] (PMID 29250709)
- the compound affects the reaction [Homocysteine affects the expression of BAX protein] (PMID 29250709)
- the compound inhibits the reaction [aluminum maltolate results in increased expression of BAX protein] (PMID 27113042)
- the compound inhibits the reaction [Camptothecin results in decreased expression of BAX mRNA] (PMID 30581319)
- [the compound deficiency co-treated with Methotrexate] results in decreased expression of BCHE mRNA (PMID 24657277)
- the compound affects the reaction [Homocysteine affects the expression of BCL2 mRNA] (PMID 29250709)
- the compound affects the reaction [Homocysteine affects the expression of BCL2 protein] (PMID 29250709)
- [the compound co-treated with Methyl Methanesulfonate] results in increased expression of BCL2 mRNA (PMID 30581319)
- the compound inhibits the reaction [aluminum maltolate results in decreased expression of BCL2 protein] (PMID 27113042)
- the compound inhibits the reaction [Camptothecin results in decreased expression of BCL2 mRNA] (PMID 30581319)
- the compound inhibits the reaction [Doxorubicin results in decreased expression of BCL2 mRNA] (PMID 30581319)
- the compound inhibits the reaction [Camptothecin results in decreased expression of BCL2L1 mRNA] (PMID 30581319)
- the compound inhibits the reaction [Doxorubicin results in decreased expression of BCL2L1 mRNA] (PMID 30581319)
- [Ethanol co-treated with the compound] results in decreased expression of BEX1 mRNA (PMID 23378141)
- [Ethanol co-treated with the compound] results in increased expression of BHLHE40 mRNA (PMID 23378141)
- [the compound deficiency co-treated with Methotrexate] results in increased expression of BHLHE40 mRNA (PMID 24657277)
- [Ethanol co-treated with the compound] results in increased expression of BHLHE41 mRNA (PMID 23378141)
- [the compound deficiency co-treated with Methotrexate] results in increased expression of BIRC3 mRNA (PMID 24657277)
- [the compound co-treated with Camptothecin] results in decreased expression of BIRC5 mRNA (PMID 30581319)
- [the compound co-treated with Doxorubicin] results in decreased expression of BIRC5 mRNA (PMID 30581319)
- [the compound co-treated with Methyl Methanesulfonate] results in decreased expression of BIRC5 mRNA (PMID 30581319)
- [the compound deficiency co-treated with Methotrexate] results in decreased expression of BRCA1 mRNA (PMID 24657277)
- [the compound deficiency co-treated with Methotrexate] results in decreased expression of BUB1 mRNA (PMID 24657277)
- [the compound deficiency co-treated with Methotrexate] results in decreased expression of BUB1B mRNA (PMID 24657277)
- [the compound affects the susceptibility to Pemetrexed] which affects the expression of C3 mRNA (PMID 22975265)
- [the compound affects the susceptibility to Pemetrexed] which affects the expression of C3 protein (PMID 22975265)
- [the compound deficiency co-treated with Methotrexate] results in increased expression of C3 mRNA (PMID 24657277)
- [the compound deficiency co-treated with Methotrexate] results in increased expression of C9ORF72 mRNA (PMID 24657277)
- CADM1 protein affects the reaction [the compound results in increased expression of CDH1 protein] (PMID 29070520)
- FOLR1 protein affects the reaction [the compound results in increased expression of CADM1 mRNA] (PMID 29070520)
- FOLR1 protein affects the reaction [the compound results in increased expression of CADM1 protein] (PMID 29070520)
- U 0126 inhibits the reaction [the compound results in increased expression of CADM1 mRNA] (PMID 29070520)
- U 0126 inhibits the reaction [the compound results in increased expression of CADM1 protein] (PMID 29070520)
- the compound affects the reaction [Homocysteine affects the cleavage of CASP3 protein] (PMID 29250709)
- the compound affects the reaction [Homocysteine affects the expression of CASP3 mRNA] (PMID 29250709)
- the compound inhibits the reaction [aluminum maltolate results in increased cleavage of CASP3 protein] (PMID 27113042)
- MIR19A mRNA affects the reaction [the compound inhibits the reaction [aluminum maltolate results in increased cleavage of CASP3 protein]] (PMID 27113042)
- MIR19B1 mRNA affects the reaction [the compound inhibits the reaction [aluminum maltolate results in increased cleavage of CASP3 protein]] (PMID 27113042)
- the compound inhibits the reaction [Doxorubicin results in decreased expression of CASP7 mRNA] (PMID 30581319)
- the compound affects the reaction [Homocysteine affects the expression of CASP8 mRNA] (PMID 29250709)
- the compound affects the reaction [Homocysteine affects the expression of CASP8 protein] (PMID 29250709)
- the compound inhibits the reaction [Doxorubicin results in decreased expression of CASP8 mRNA] (PMID 30581319)
- the compound inhibits the reaction [aluminum maltolate results in increased cleavage of CASP9 protein] (PMID 27113042)
- the compound inhibits the reaction [Doxorubicin results in decreased expression of CASP9 mRNA] (PMID 30581319)
- MIR19A mRNA affects the reaction [the compound inhibits the reaction [aluminum maltolate results in increased cleavage of CASP9 protein]] (PMID 27113042)
- MIR19B1 mRNA affects the reaction [the compound inhibits the reaction [aluminum maltolate results in increased cleavage of CASP9 protein]] (PMID 27113042)
- [the compound deficiency co-treated with Methotrexate] results in decreased expression of CCBE1 mRNA (PMID 24657277)
- [the compound deficiency co-treated with Methotrexate] results in decreased expression of CCDC190 mRNA (PMID 24657277)
- [the compound affects the susceptibility to Pemetrexed] which affects the expression of CCL2 mRNA (PMID 22975265)
- the compound deficiency results in increased expression of and results in increased secretion of CCL2 protein (PMID 19152916)
- the compound inhibits the reaction [Homocysteine results in increased expression of CCL2 mRNA] (PMID 16845898)
- the compound inhibits the reaction [TGFB1 protein results in increased expression of CCL2 mRNA] (PMID 29380373)
- SB 203580 inhibits the reaction [the compound deficiency results in increased expression of and results in increased secretion of CCL2 protein] (PMID 19152916)
- SB 203580 inhibits the reaction [the compound deficiency results in increased expression of CCL2 mRNA] (PMID 19152916)
- the compound inhibits the reaction [sodium arsenite results in decreased expression of CCN1 protein] (PMID 37682722)
- [the compound co-treated with Camptothecin] results in decreased expression of CCNA2 mRNA (PMID 30581319)
- [the compound co-treated with Doxorubicin] results in decreased expression of CCNA2 mRNA (PMID 30581319)
- [the compound co-treated with Methyl Methanesulfonate] results in decreased expression of CCNA2 mRNA (PMID 30581319)
- [the compound deficiency co-treated with Methotrexate] results in decreased expression of CCNA2 mRNA (PMID 24657277)
- [the compound deficiency co-treated with Methotrexate] results in decreased expression of CCNB1 mRNA (PMID 24657277)
- [the compound deficiency co-treated with Methotrexate] results in decreased expression of CCNB2 mRNA (PMID 24657277)
- the compound affects the reaction [Benzo(a)pyrene results in increased expression of CCND1 protein] (PMID 30020114)
- [Ethanol co-treated with the compound] results in increased expression of CCNG2 mRNA (PMID 23378141)
- [Ethanol co-treated with the compound] results in increased expression of CCS mRNA (PMID 23378141)
- [the compound deficiency co-treated with Methotrexate] results in increased expression of CD274 mRNA (PMID 24657277)
- [Choline co-treated with Vitamin B 12 co-treated with the compound] results in decreased expression of CD40 mRNA (PMID 30116142)
- [the compound deficiency co-treated with Methotrexate] results in decreased expression of CDC20 mRNA (PMID 24657277)
- [Ethanol co-treated with the compound] results in decreased expression of CDC25A mRNA (PMID 23378141)
- [the compound deficiency co-treated with Methotrexate] results in decreased expression of CDCA8 mRNA (PMID 24657277)
- [Ethanol co-treated with the compound] results in increased expression of CDH1 mRNA (PMID 23378141)
- [Ethanol co-treated with the compound] results in increased expression of CDH9 mRNA (PMID 23378141)
- [the compound deficiency co-treated with Methotrexate] results in decreased expression of CDK1 mRNA (PMID 24657277)
- the compound affects the reaction [Benzo(a)pyrene results in increased expression of CDK4 protein] (PMID 30020114)
- AG 1879 inhibits the reaction [the compound results in increased expression of CDKN1A protein] (PMID 26056802)
- caffeic acid phenethyl ester inhibits the reaction [the compound results in increased expression of CDKN1A protein] (PMID 26056802)
- the compound inhibits the reaction [Methotrexate results in increased expression of CDKN1A mRNA] (PMID 22183962)
- FOLR1 protein affects the reaction [the compound results in increased expression of CDKN1A protein] (PMID 26056802)
- TP53 protein affects the reaction [the compound results in increased expression of CDKN1A protein] (PMID 26056802)
- U 0126 inhibits the reaction [the compound results in increased expression of CDKN1A protein] (PMID 26056802)
- AG 1879 inhibits the reaction [the compound results in increased expression of CDKN1B protein] (PMID 26056802)
- caffeic acid phenethyl ester inhibits the reaction [the compound results in increased expression of CDKN1B protein] (PMID 26056802)
- FOLR1 protein affects the reaction [the compound results in increased expression of CDKN1B protein] (PMID 26056802)
- TP53 protein affects the reaction [the compound results in increased expression of CDKN1B protein] (PMID 26056802)

Compound: Folic Acid (MeSH D005492)
